Protoheme biosynthesis in Staphylococcus aureus (strain USA300)

Class: Porphyrin-containing compound metabolism

Member: Coproheme decarboxylase, gene chdC (SAUSA300_0569), UniProt Q2FJ56, EC 1.3.98.5
  Fe-coproporphyrin III + 2 H2O2 + 2 H(+) => heme b + 2 CO2 + 4 H2O [RHEA:56516]
  Fe-coproporphyrin III + H2O2 + H(+) => harderoheme III + CO2 + 2 H2O [RHEA:57940]
  harderoheme III + H2O2 + H(+) => heme b + CO2 + 2 H2O [RHEA:57944]
  Cofactors: Fe-coproporphyrin III
  Function: Involved in coproporphyrin-dependent heme b biosynthesis. Catalyzes the decarboxylation of Fe-coproporphyrin III (coproheme) to heme b (protoheme IX), the last step of the pathway. The reaction occurs in a stepwise manner with a three-propionate intermediate.
  Evidence for the pathway: by sequence model
